Relations of Homo sapiens PGAM1 in Comparative Toxicogenomics Database, through Pathway Commons
Gene-to-gene relations here were derived automatically, often by joining two papers through a shared chemical. They need not mean that one gene acts on the other.

PGAM1 has its expression controlled by NAT10 [PMID 35877022].
PGAM1 has its state changed by ATOX1 [PMID 15359738, 32278528]; ATP7A [PMID 11350187, 14985339, 15359738, 15467011, 15923132, 21336677 and 5 more]; ATP7B [PMID 15359738, 16549536, 24368744, 24522273, 32278528]; CLDN3 [PMID 15359738, 23053666]; CLDN4 [PMID 15359738, 23053666]; FLOT1 [PMID 22669515, 25895662]; FLOT2 [PMID 22669515, 25895662]; MTHFR [PMID 15359738, 24583748]; OGA; SCO1 [PMID 15359738, 21563821]; SCO2 [PMID 15359738, 21563821, 23345593]; SELENBP1 [PMID 15359738, 23720494]; SLC31A1 [PMID 15359738, 25594011, 32278528]; SLC31A2 [PMID 15359738, 24522273]; SMIM1 [PMID 15359738, 23720494].
PGAM1 is affected by 2,3,7,8-tetrachlorodibenzodioxine [PMID 21802500, 32109520, 33387578, 34747641]; 2-methylcholine [PMID 21179406]; 4,4'-sulfonyldiphenol [PMID 34186270]; Bisphenol B [PMID 34186270]; CD437 [PMID 12958071]; CGP 52608 [PMID 28238834]; Copper; N(alpha)-methyl-L-tryptophan [PMID 31054353]; Resveratrol [PMID 15582268, 16979140]; Yessotoxin [PMID 30679557]; all-trans-retinoic acid [PMID 33167477]; aristolochic acid A [PMID 33212167]; atrazine [PMID 22378314]; azaspiracid [PMID 28939011]; beauvericin [PMID 32407736]; benzo[a]pyrene [PMID 21802500, 27901495]; bis(2-ethylhexyl) phthalate [PMID 28412506]; bisphenol A [PMID 18214933, 29275510, 30903817, 31675489, 32145629, 34186270 and 1 more]; cadmium atom [PMID 35301059]; cadmium dichloride [PMID 24527689]; calycosin [PMID 24455688]; chloropicrin [PMID 26352163, 28476498]; copper(II) sulfate [PMID 19549813]; enniatin [PMID 32407736]; enzyme inhibitor [PMID 23301498].
PGAM1 is affected by ibuprofen [PMID 18351690]; ivermectin [PMID 32959892]; lead(0) [PMID 19921347]; methotrexate [PMID 24736981]; methyl methanesulfonate [PMID 23649840]; microcystin RR [PMID 19111056]; okadaic acid [PMID 19397276]; perfluorooctanoic acid [PMID 36326898]; phenobarbital [PMID 19159669]; potassium chromate [PMID 22714537]; pterostilbene [PMID 24936659]; quercetin [PMID 17292933, 35688186]; silicon dioxide [PMID 25895662]; sodium arsenite [PMID 15899475, 16456883, 28595984, 34032870]; sulindac sulfide [PMID 12734198]; thapsigargin [PMID 22378314]; thimerosal [PMID 27188386]; torkinib [PMID 30679557]; tunicamycin [PMID 22378314, 29453283].
PGAM1 is in a complex with RORA.